Kinetic measurements of one enzymatic reaction
Bacillus subtilis: deoxyguanosine kinase (EC 2.7.1.113), dgk (P37530). Source: Deoxynucleoside kinases encoded by the yaaG and yaaF genes of Bacillus subtilis. Substrate specificity and kinetic analysis of deoxyguanosine kinase with UTP as the preferred phosphate donor (PMID 11078735).
  - forward direction; cofactor Mg2+; rate law Sequential ordered Bi Bi; recombinant; pH 8.5, 37 °C; concentration(Mg2+) 0.005 M, kcat 2.25 s^-1, Vmax 9.333e-05 mol s^-1 g^-1, Km(CTP) 3.5e-05 M, kcat/Km(Deoxyguanosine) 1.3e+06 M^-1 s^-1, Km(Deoxyguanosine) 1.7e-06 M, kcat/Km(CTP) 6.4e+04 M^-1 s^-1
Mycoplasma mycoides: deoxyguanosine kinase (EC 2.7.1.113), dGUOK (Q93IG4). Source: Kinetic mechanism of deoxyadenosine kinase from Mycoplasma determined by surface plasmon resonance technology (PMID 16401080).
  - forward direction; cofactor Mg2+; rate law Michaelis-Menten; recombinant; pH 7.4, 22 °C; concentration(CTP) 0.001 M, concentration(Deoxyguanosine) 2e-06 to 0.0015 M, concentration(unknown compound) 0.02 mg/ml, concentration(Mg2+) 0.002 M, Km(Deoxyguanosine) 1.9e-05 ± 2e-06 M

Reaction: CTP + Deoxyguanosine <-> dGMP + CDP (SABIO-RK)